Quercetin (part 7 of 11)
Rattus norvegicus, Comparative Toxicogenomics Database, MeSH D011794

- Quercetin inhibits the reaction [erastin results in decreased cell redox homeostasis], in Oligodendrocyte Precursor Cells (PMID 37230155)
- Quercetin inhibits the reaction [[estradiol 3-benzoate results in decreased abundance of Antioxidants] which results in decreased cell redox homeostasis], in Testis (PMID 24316378)
- Quercetin inhibits the reaction [estradiol 3-benzoate results in decreased cell redox homeostasis], in Testis (PMID 24316378)
- Quercetin inhibits the reaction [Glyphosate results in decreased cell redox homeostasis], in Liver (PMID 30821249)
- Quercetin inhibits the reaction [[Glyphosate results in decreased cell redox homeostasis] which results in decreased abundance of Ascorbic Acid], in Liver (PMID 30821249)
- Quercetin inhibits the reaction [[Glyphosate results in decreased cell redox homeostasis] which results in decreased abundance of Glutathione], in Liver (PMID 30821249)
- Quercetin inhibits the reaction [[Glyphosate results in decreased cell redox homeostasis] which results in decreased abundance of Sulfhydryl Compounds], in Liver (PMID 30821249)
- TF protein inhibits the reaction [Quercetin inhibits the reaction [erastin results in decreased cell redox homeostasis]], in Oligodendrocyte Precursor Cells (PMID 37230155)
- Quercetin inhibits the reaction [Indomethacin affects cellular calcium ion homeostasis], in Intestine, Small, Epithelial Cells, Cell Line, Intracellular Space (PMID 33276066)
- crocin promotes the reaction [Quercetin inhibits the reaction [Blood Glucose results in increased cellular metabolic process]], in Mesangial Cells (PMID 33021114)
- Quercetin inhibits the reaction [Blood Glucose results in increased cellular metabolic process], in Mesangial Cells (PMID 33021114)
- Quercetin inhibits the reaction [Cadmium results in decreased cellular metabolic process], in Liver, Cell Line, Transformed (PMID 35714484)
- Quercetin inhibits the reaction [Indomethacin results in decreased cellular metabolic process], in Intestine, Small, Epithelial Cells, Cell Line (PMID 33276066)
- Quercetin promotes the reaction [crocin inhibits the reaction [Blood Glucose results in increased cellular metabolic process]], in Mesangial Cells (PMID 33021114)
- Quercetin results in decreased cellular metabolic process, in Leydig Cells, Cell Line, Tumor (PMID 31201582)
- Quercetin affects cellular response to Aroclor 1254, in Cerebral Cortex (PMID 21472459)
- 3-methylquercetin inhibits the reaction [Quercetin inhibits the reaction [Hydrogen Peroxide results in increased cellular response to DNA damage stimulus]], in Myoblasts, Cardiac, Cell Line (PMID 17045724)
- Quercetin inhibits the reaction [aluminum lactate results in increased cellular response to DNA damage stimulus], in Hippocampus, Mitochondria (PMID 26493151)
- Quercetin inhibits the reaction [aluminum lactate results in increased cellular response to DNA damage stimulus], in Corpus Striatum, Mitochondria (PMID 26493151)
- Quercetin inhibits the reaction [Atrazine results in increased cellular response to DNA damage stimulus], in Testis (PMID 29710542)
- Quercetin inhibits the reaction [[[Dexamethasone results in increased hepatocyte differentiation] promotes the reaction [Dexamethasone results in increased susceptibility to 1'-hydroxyestragole]] which results in increased cellular response to DNA damage stimulus], in Hepatocytes, Cell Line (PMID 26739637)
- Quercetin inhibits the reaction [Hydrogen Peroxide results in increased cellular response to DNA damage stimulus], in Myoblasts, Cardiac, Cell Line (PMID 17045724)
- Quercetin inhibits the reaction [Rotenone results in increased cellular response to DNA damage stimulus], in Brain (PMID 27252111)
- Quercetin inhibits the reaction [[Vincristine results in increased cellular response to DNA damage stimulus] which results in increased abundance of 8-Hydroxy-2'-Deoxyguanosine], in Sciatic Nerve (PMID 33038355)
- tamarixetin inhibits the reaction [Quercetin inhibits the reaction [Hydrogen Peroxide results in increased cellular response to DNA damage stimulus]], in Myoblasts, Cardiac, Cell Line (PMID 17045724)
- Quercetin inhibits the reaction [Vincristine affects cell volume homeostasis], in Hepatocytes (PMID 36808657)
- [Quercetin affects mitochondrial permeability transition pore complex] which results in increased channel activity, in Liver, Mitochondria (PMID 24026541)
- Quercetin inhibits the reaction [[Calcium affects mitochondrial permeability transition pore complex] which results in increased channel activity], in Liver, Mitochondria (PMID 24026541)
- [Quercetin co-treated with Atorvastatin] results in decreased cholesterol biosynthetic process, in Plasma (PMID 21775390)
- Quercetin inhibits the reaction [Cadmium results in increased cholesterol biosynthetic process], in Heart (PMID 23543441)
- Quercetin inhibits the reaction [Fructose results in increased cholesterol biosynthetic process], in Serum (PMID 19605544)
- Quercetin inhibits the reaction [Streptozocin results in increased cholesterol biosynthetic process], in Plasma (PMID 26690102)
- Quercetin inhibits the reaction [Doxorubicin results in decreased cholesterol homeostasis], in Serum (PMID 29474904)
- Quercetin inhibits the reaction [[Doxorubicin results in decreased cholesterol homeostasis] which results in increased abundance of Cholesterol], in Serum (PMID 29474904)
- crocin promotes the reaction [Quercetin inhibits the reaction [[[Streptozocin co-treated with Dietary Fats] affects cholesterol metabolic process] which results in decreased abundance of Cholesterol, HDL]], in Blood (PMID 33021114)
- crocin promotes the reaction [Quercetin inhibits the reaction [[[Streptozocin co-treated with Dietary Fats] affects cholesterol metabolic process] which results in increased abundance of Cholesterol]], in Blood (PMID 33021114)
- crocin promotes the reaction [Quercetin inhibits the reaction [[[Streptozocin co-treated with Dietary Fats] affects cholesterol metabolic process] which results in increased abundance of Cholesterol, LDL]], in Blood (PMID 33021114)
- Quercetin inhibits the reaction [[[Streptozocin co-treated with Dietary Fats] affects cholesterol metabolic process] which results in decreased abundance of Cholesterol, HDL], in Blood (PMID 33021114)
- Quercetin inhibits the reaction [[[Streptozocin co-treated with Dietary Fats] affects cholesterol metabolic process] which results in increased abundance of Cholesterol], in Blood (PMID 33021114)
- Quercetin inhibits the reaction [[[Streptozocin co-treated with Dietary Fats] affects cholesterol metabolic process] which results in increased abundance of Cholesterol, LDL], in Blood (PMID 33021114)
- Quercetin inhibits the reaction [[[Streptozocin co-treated with Niacinamide] affects cholesterol metabolic process] which results in increased abundance of Cholesterol], in Serum (PMID 37566541)
- Quercetin promotes the reaction [crocin inhibits the reaction [[[Streptozocin co-treated with Dietary Fats] affects cholesterol metabolic process] which results in decreased abundance of Cholesterol, HDL]], in Blood (PMID 33021114)
- Quercetin promotes the reaction [crocin inhibits the reaction [[[Streptozocin co-treated with Dietary Fats] affects cholesterol metabolic process] which results in increased abundance of Cholesterol]], in Blood (PMID 33021114)
- Quercetin inhibits the reaction [lipopolysaccharide, Escherichia coli O111 B4 results in decreased cognition], in Fetus (PMID 38246289)
- Quercetin affects the reaction [Hydrogen Peroxide affects the reaction [[beta-glycerophosphoric acid co-treated with Ascorbic Acid co-treated with Dexamethasone] affects collagen biosynthetic process]], in Fetus, Skull, Cells, Cultured (PMID 27028516)
- Quercetin inhibits the reaction [Vincristine results in increased collagen fibril organization], in Liver (PMID 36808657)
- Quercetin inhibits the reaction [17-(dimethylaminoethylamino)-17-demethoxygeldanamycin inhibits the reaction [Lipopolysaccharides results in increased creatine kinase activity]], in Plasma (PMID 27224288)
- Quercetin inhibits the reaction [Chlorodiphenyl (54% Chlorine) results in decreased creatine kinase activity], in Cerebral Cortex (PMID 21472459)
- Quercetin inhibits the reaction [Isoproterenol results in increased creatine kinase activity], in Serum (PMID 24117263)
- Quercetin inhibits the reaction [[Cadmium affects creatinine metabolic process] which results in increased abundance of Creatinine], in Serum (PMID 36052148)
- Quercetin inhibits the reaction [Cadmium Chloride affects creatinine metabolic process], in Serum (PMID 21284339)
- Quercetin inhibits the reaction [Cadmium Chloride affects creatinine metabolic process], in Urine (PMID 21284339)
- Quercetin inhibits the reaction [[Diethylhexyl Phthalate affects creatinine metabolic process] which results in increased abundance of Creatinine], in Serum (PMID 35510228)
- Quercetin inhibits the reaction [Doxorubicin results in decreased creatinine metabolic process], in Kidney (PMID 25411067)
- Quercetin inhibits the reaction [[[Streptozocin co-treated with Dietary Fats] affects creatinine metabolic process] which results in increased abundance of Creatinine], in Serum (PMID 34922902)
- Quercetin inhibits the reaction [[Vehicle Emissions results in increased abundance of Particulate Matter] which results in decreased creatinine metabolic process], in Blood (PMID 34751495)
- Quercetin inhibits the reaction [[[Vehicle Emissions results in increased abundance of Particulate Matter] which results in decreased creatinine metabolic process] which results in increased abundance of Creatinine], in Blood (PMID 34751495)
- [Vitamin E co-treated with Ascorbic Acid co-treated with Quercetin] inhibits the reaction [Cadmium Chloride affects creatinine metabolic process], in Serum (PMID 21284339)
- [Vitamin E co-treated with Ascorbic Acid co-treated with Quercetin] inhibits the reaction [Cadmium Chloride affects creatinine metabolic process], in Urine (PMID 21284339)
- Quercetin affects cyclooxygenase pathway, in Serum (PMID 25151738)
- Quercetin inhibits the reaction [Cadmium Chloride results in decreased cytochrome-c oxidase activity], in Frontal Lobe, Mitochondria (PMID 27389774)
- Quercetin inhibits the reaction [Cadmium Chloride results in decreased cytochrome-c oxidase activity], in Hippocampus, Mitochondria (PMID 27389774)
- Quercetin affects the reaction [titanium dioxide results in increased detection of oxidative stress], in Kidney (PMID 25578686)
- Quercetin inhibits the reaction [Cadmium results in increased detection of oxidative stress], in Heart (PMID 23543441)
- Quercetin inhibits the reaction [[Cadmium results in increased detection of oxidative stress] which results in decreased abundance of Glutathione], in Testis (PMID 32347499)
- Quercetin inhibits the reaction [[Cadmium results in increased detection of oxidative stress] which results in increased abundance of Malondialdehyde], in Testis (PMID 32347499)
- Quercetin inhibits the reaction [[Diethylhexyl Phthalate results in increased detection of oxidative stress] which results in decreased abundance of Glutathione], in Kidney, Mitochondria (PMID 35510228)
- Quercetin inhibits the reaction [[Diethylhexyl Phthalate results in increased detection of oxidative stress] which results in increased abundance of Malondialdehyde], in Kidney, Mitochondria (PMID 35510228)
- Quercetin inhibits the reaction [[Diethylhexyl Phthalate results in increased detection of oxidative stress] which results in increased abundance of Reactive Oxygen Species], in Kidney, Mitochondria (PMID 35510228)
- Quercetin inhibits the reaction [[Fenitrothion results in increased detection of oxidative stress] which results in increased abundance of Nitric Oxide], in Fetus, Liver (PMID 33439051)
- Quercetin inhibits the reaction [[Fenitrothion results in increased detection of oxidative stress] which results in increased abundance of Thiobarbituric Acid Reactive Substances], in Fetus, Liver (PMID 33439051)
- Quercetin inhibits the reaction [[Methotrexate results in increased detection of oxidative stress] which results in decreased abundance of Glutathione], in Liver (PMID 39988050)
- Quercetin inhibits the reaction [[Methotrexate results in increased detection of oxidative stress] which results in increased abundance of Malondialdehyde], in Liver (PMID 39988050)
- Quercetin inhibits the reaction [[[Streptozocin co-treated with Dietary Fats] results in increased detection of oxidative stress] which results in decreased abundance of Glutathione], in Kidney (PMID 34922902)
- Quercetin inhibits the reaction [[[Streptozocin co-treated with Dietary Fats] results in increased detection of oxidative stress] which results in increased abundance of Thiobarbituric Acid Reactive Substances], in Kidney (PMID 34922902)
- Quercetin inhibits the reaction [[[Streptozocin co-treated with Niacinamide] affects detection of oxidative stress] which results in decreased abundance of Glutathione], in Liver (PMID 37566541)
- Quercetin inhibits the reaction [[[Streptozocin co-treated with Niacinamide] affects detection of oxidative stress] which results in increased abundance of Thiobarbituric Acid Reactive Substances], in Liver (PMID 37566541)
- Quercetin inhibits the reaction [[Vincristine results in increased detection of oxidative stress] which results in decreased abundance of Glutathione], in Liver (PMID 36808657)
- Quercetin inhibits the reaction [[Vincristine results in increased detection of oxidative stress] which results in increased abundance of Malondialdehyde], in Liver (PMID 36808657)
- Quercetin inhibits the reaction [Oxygen deficiency results in increased DNA biosynthetic process], in Pulmonary Artery, Myocytes, Smooth Muscle (PMID 26476374)
- Quercetin inhibits the reaction [2-amino-1-methyl-6-phenylimidazo(4,5-b)pyridine results in increased DNA modification], in Colon (PMID 10647909)
- Quercetin inhibits the reaction [Rotenone results in decreased dopamine biosynthetic process], in Brain (PMID 23357119, 27252111)
- Quercetin affects dopamine metabolic process, in Corpus Striatum (PMID 35337893)
- Quercetin inhibits the reaction [[Fenitrothion affects dopamine metabolic process] which results in increased abundance of Dopamine], in Fetus, Brain (PMID 32034696)
- Quercetin results in decreased embryo implantation, in Uterus (PMID 28431985)
- Quercetin inhibits the reaction [difenoconazole results in decreased erythrocyte homeostasis], in Blood (PMID 28679351)
- Quercetin inhibits the reaction [[Doxorubicin affects estrogen metabolic process] which results in decreased abundance of Estradiol], in Serum (PMID 32810592)
- Quercetin inhibits the reaction [Dehydroepiandrosterone affects estrous cycle] (PMID 27634381)
- [Quercetin co-treated with Chitosan analog] inhibits the reaction [ochratoxin A affects feeding behavior] (PMID 27923682)
- Quercetin inhibits the reaction [ochratoxin A affects feeding behavior] (PMID 27923682)
- Quercetin inhibits the reaction [Fenitrothion results in decreased flagellated sperm motility], in Testis (PMID 26264430)
- Quercetin affects the reaction [[Dietary Fats co-treated with Sucrose] affects fructosamine biosynthetic process], in Serum (PMID 24338341)
- Quercetin affects the reaction [[Dietary Fats co-treated with Sucrose] affects gluconeogenesis], in Serum (PMID 24338341)
- Quercetin inhibits the reaction [Food Additives results in increased glucose-6-phosphatase activity], in Liver (PMID 16758767)
- Quercetin inhibits the reaction [Food Additives results in increased glucose-6-phosphatase activity], in Kidney (PMID 16758767)
- Quercetin results in decreased glucose homeostasis, in Blood (PMID 12242689)
- [Quercetin results in decreased glucose homeostasis] which results in increased abundance of Blood Glucose, in Blood (PMID 12242689)
- Quercetin inhibits the reaction [Calcimycin results in increased glucose transmembrane transport], in Thymocytes (PMID 220448)
- Quercetin inhibits the reaction [Rotenone results in decreased glutamate catabolic process], in Corpus Striatum (PMID 35337893)
- Atenolol promotes the reaction [Quercetin inhibits the reaction [Isoproterenol results in decreased glutathione biosynthetic process]], in Heart (PMID 22391854)
- [Quercetin binds to cadmium telluride analog] inhibits the reaction [Freund's Adjuvant results in decreased glutathione biosynthetic process], in Membranes (PMID 23994749)
- [Quercetin co-treated with Atrazine] results in increased glutathione biosynthetic process, in Testis (PMID 22897171)
- [Quercetin co-treated with Polylactic Acid-Polyglycolic Acid Copolymer] inhibits the reaction [Ethanol results in decreased glutathione biosynthetic process], in Stomach (PMID 22257724)
- Quercetin inhibits the reaction [Acetaminophen results in decreased glutathione biosynthetic process], in Liver (PMID 20804811)
- Quercetin inhibits the reaction [Acetaminophen results in decreased glutathione biosynthetic process], in Kidney (PMID 20804811)
- Quercetin inhibits the reaction [Acetaminophen results in decreased glutathione biosynthetic process], in Lung (PMID 20804811)
- Quercetin inhibits the reaction [Atorvastatin results in decreased glutathione biosynthetic process], in Muscle, Skeletal (PMID 21775390)
- Quercetin inhibits the reaction [cadmium acetate results in decreased glutathione biosynthetic process], in Kidney Tubules, Proximal, Cells, Cultured (PMID 23534466)
- Quercetin inhibits the reaction [Cadmium Chloride results in decreased glutathione biosynthetic process], in Kidney (PMID 21284339)
- Quercetin inhibits the reaction [Cadmium results in decreased glutathione biosynthetic process], in Heart (PMID 23543441)
- Quercetin inhibits the reaction [Cadmium results in decreased glutathione biosynthetic process], in Brain (PMID 24952260)
- Quercetin inhibits the reaction [Chloroquine results in decreased glutathione biosynthetic process], in Hepatocytes (PMID 17265541)
- Quercetin inhibits the reaction [[Cyclophosphamide results in decreased glutathione biosynthetic process] which results in decreased abundance of Glutathione], in Brain (PMID 37419146)
- Quercetin inhibits the reaction [Cyclosporine results in decreased glutathione biosynthetic process], in Liver (PMID 17927767)
- Quercetin inhibits the reaction [Ethanol results in decreased glutathione biosynthetic process], in Hepatocytes, Cells, Cultured (PMID 23265624, 23994557)
- Quercetin inhibits the reaction [Ethanol results in decreased glutathione biosynthetic process], in Stomach (PMID 22257724)
- Quercetin inhibits the reaction [Ethanol results in increased glutathione biosynthetic process], in Gastric Mucosa (PMID 9528125)
- Quercetin inhibits the reaction [ferric nitrilotriacetate results in decreased glutathione biosynthetic process], in Kidney (PMID 15198074)
- Quercetin inhibits the reaction [Food Additives results in decreased glutathione biosynthetic process], in Liver (PMID 16758767)
- Quercetin inhibits the reaction [Food Additives results in decreased glutathione biosynthetic process], in Kidney (PMID 16758767)
- Quercetin inhibits the reaction [Food Additives results in decreased glutathione biosynthetic process], in Brain (PMID 16758767)
- Quercetin inhibits the reaction [Freund's Adjuvant results in decreased glutathione biosynthetic process], in Membranes (PMID 23994749)
- Quercetin inhibits the reaction [Galactose results in decreased glutathione biosynthetic process], in Liver (PMID 17211565)
- Quercetin inhibits the reaction [Galactose results in decreased glutathione biosynthetic process], in Brain (PMID 17211565)
- Quercetin inhibits the reaction [Isoproterenol results in decreased glutathione biosynthetic process], in Heart (PMID 22391854)
- Quercetin inhibits the reaction [manganese chloride results in decreased glutathione biosynthetic process], in Brain (PMID 28040552)
- Quercetin inhibits the reaction [manganese chloride results in decreased glutathione biosynthetic process], in Testis (PMID 28040552)
- Quercetin inhibits the reaction [manganese chloride results in decreased glutathione biosynthetic process], in Epididymis (PMID 28040552)
- Quercetin inhibits the reaction [Paraquat results in decreased glutathione biosynthetic process], in Lung (PMID 20600150)
- Quercetin inhibits the reaction [Petroleum results in decreased glutathione biosynthetic process], in Spermatozoa (PMID 25046308)
- Quercetin inhibits the reaction [Petroleum results in decreased glutathione biosynthetic process], in Testis (PMID 25046308)
- Quercetin inhibits the reaction [Petroleum results in decreased glutathione biosynthetic process], in Brain (PMID 25046308)
- Quercetin inhibits the reaction [Rotenone results in decreased glutathione biosynthetic process], in Brain (PMID 23357119)
- Quercetin inhibits the reaction [Sodium Fluoride results in decreased glutathione biosynthetic process], in Brain (PMID 22870923)
- Quercetin inhibits the reaction [Streptozocin results in decreased glutathione biosynthetic process], in Kidney (PMID 15053821)
- Quercetin inhibits the reaction [Zinc Oxide analog results in decreased glutathione biosynthetic process], in Testis (PMID 27111109)
- Quercetin promotes the reaction [Atenolol inhibits the reaction [Isoproterenol results in decreased glutathione biosynthetic process]], in Heart (PMID 22391854)
- Quercetin promotes the reaction [Atrazine results in increased glutathione biosynthetic process], in Epididymis (PMID 22897171)
- Quercetin promotes the reaction [Famotidine inhibits the reaction [Indomethacin results in decreased glutathione biosynthetic process]], in Gastric Mucosa (PMID 25926722)
- Quercetin promotes the reaction [Streptozocin results in decreased glutathione biosynthetic process], in Liver (PMID 11424224)
- Quercetin results in increased glutathione biosynthetic process, in Cerebellum, Neurons, Cells, Cultured (PMID 20554019)
- Quercetin results in increased glutathione biosynthetic process, in Liver (PMID 11424224)
- [Vitamin E co-treated with Ascorbic Acid co-treated with Quercetin] inhibits the reaction [Cadmium Chloride results in decreased glutathione biosynthetic process], in Kidney (PMID 21284339)
- [Vitamin E co-treated with Quercetin] inhibits the reaction [Cyclosporine results in decreased glutathione biosynthetic process], in Liver (PMID 17927767)
- zinc protoporphyrin inhibits the reaction [Quercetin inhibits the reaction [Ethanol results in decreased glutathione biosynthetic process]], in Hepatocytes, Cells, Cultured (PMID 23265624)
- Quercetin inhibits the reaction [estradiol 3-benzoate results in decreased glutathione derivative biosynthetic process], in Testis (PMID 24316378)
- Quercetin inhibits the reaction [Rotenone results in decreased glutathione derivative biosynthetic process], in Brain (PMID 23357119)
- Quercetin inhibits the reaction [Streptozocin results in increased glutathione derivative biosynthetic process], in Brain (PMID 11424224)
- Quercetin results in decreased glutathione derivative biosynthetic process, in Liver (PMID 19838946)
- Quercetin results in increased glutathione derivative biosynthetic process, in Liver (PMID 11424224)
- Polylactic Acid-Polyglycolic Acid Copolymer promotes the reaction [Quercetin inhibits the reaction [Chlorpyrifos results in increased glutathione metabolic process]], in Liver (PMID 29667781)
- Polylactic Acid-Polyglycolic Acid Copolymer promotes the reaction [Quercetin inhibits the reaction [[Chlorpyrifos results in increased glutathione metabolic process] which results in decreased abundance of Glutathione]], in Liver (PMID 29667781)
- Quercetin affects glutathione metabolic process, in Esophagus (PMID 18547560)
- Quercetin affects glutathione metabolic process, in Kidney (PMID 25411067)
- Quercetin affects glutathione metabolic process, in Leydig Cells, Cell Line, Tumor (PMID 31201582)
- Quercetin affects glutathione metabolic process, in Testis (PMID 25882133)
- [Quercetin affects glutathione metabolic process] which results in decreased abundance of Glutathione, in Kidney (PMID 25411067)
- [Quercetin affects glutathione metabolic process] which results in decreased abundance of Glutathione, in Leydig Cells, Cell Line, Tumor (PMID 31201582)
- [Quercetin affects glutathione metabolic process] which results in increased abundance of Glutathione, in Esophagus (PMID 18547560)
- [Quercetin affects glutathione metabolic process] which results in increased abundance of Glutathione, in Testis (PMID 25882133)
- [Quercetin co-treated with coenzyme Q10] affects glutathione metabolic process, in Brain (PMID 12242689)
- [[Quercetin co-treated with coenzyme Q10] affects glutathione metabolic process] which results in decreased abundance of Glutathione, in Brain (PMID 12242689)
- Quercetin inhibits the reaction [[Cadmium affects glutathione metabolic process] which results in increased abundance of Glutathione], in Liver (PMID 35714484)
- Quercetin inhibits the reaction [[Cadmium affects glutathione metabolic process] which results in increased abundance of Glutathione], in Kidney (PMID 36052148)
- Quercetin inhibits the reaction [Chlorpyrifos results in increased glutathione metabolic process], in Liver (PMID 29667781)
- Quercetin inhibits the reaction [[Chlorpyrifos results in increased glutathione metabolic process] which results in decreased abundance of Glutathione], in Liver (PMID 29667781)
- Quercetin inhibits the reaction [[Ciprofloxacin affects glutathione metabolic process] which results in decreased abundance of Glutathione], in Kidney (PMID 25929518)
- Quercetin inhibits the reaction [[Cyclophosphamide affects glutathione metabolic process] which results in decreased abundance of Glutathione], in Kidney (PMID 34748891)
- Quercetin inhibits the reaction [[Cyclophosphamide affects glutathione metabolic process] which results in decreased abundance of Glutathione], in Liver (PMID 34748891)
- Quercetin inhibits the reaction [cypermethrin results in increased glutathione metabolic process], in Lung (PMID 35876585)
- Quercetin inhibits the reaction [[cypermethrin results in increased glutathione metabolic process] which results in decreased abundance of Glutathione], in Lung (PMID 35876585)
- Quercetin inhibits the reaction [[Diethylhexyl Phthalate affects glutathione metabolic process] which results in decreased abundance of Glutathione], in Testis (PMID 25882133)
- Quercetin inhibits the reaction [Doxorubicin affects glutathione metabolic process], in Kidney (PMID 25411067)
- Quercetin inhibits the reaction [[Doxorubicin affects glutathione metabolic process] which results in decreased abundance of Glutathione], in Kidney (PMID 25411067)
- Quercetin inhibits the reaction [estradiol 3-benzoate affects glutathione metabolic process], in Testis (PMID 24316378)
- Quercetin inhibits the reaction [[estradiol 3-benzoate affects glutathione metabolic process] which results in decreased abundance of Glutathione], in Testis (PMID 24316378)
- Quercetin inhibits the reaction [[Fenitrothion affects glutathione metabolic process] which results in decreased abundance of Glutathione], in Fetus, Brain (PMID 32034696)
- Quercetin inhibits the reaction [Isoproterenol affects glutathione metabolic process], in Heart (PMID 25537132, 27527349)
- Quercetin inhibits the reaction [[Isoproterenol affects glutathione metabolic process] which results in decreased abundance of Glutathione], in Heart (PMID 25537132, 27527349)
- Quercetin inhibits the reaction [[Oxygen deficiency co-treated with Glucose deficiency] affects glutathione metabolic process], in Penis (PMID 23758074)
- Quercetin inhibits the reaction [[[Oxygen deficiency co-treated with Glucose deficiency] affects glutathione metabolic process] which results in decreased abundance of Glutathione], in Penis (PMID 23758074)
